N-terminal-L-cysteine-sulfinate (cpd36862) in ModelSEED biochemistry

formula C3H6NO3RS, charge 0; SMILES *C(=O)[C@@H]([NH3+])CS(=O)[O-]

Synonyms: an N-terminal 3-sulfino-L-alanyl-[protein]

MetaCyc N-terminal-L-cysteine-sulfinate

Formed in:
- H2O2 + N-terminal-L-alanine-sulfenate <=> H2O + H+ + N-terminal-L-cysteine-sulfinate (rxn46687)
Consumed in:
- H2O2 + N-terminal-L-cysteine-sulfinate <=> H2O + N-terminal-L-cysteine-sulfonate (rxn42397)
- Charged-ARG-tRNAs + N-terminal-L-cysteine-sulfinate <=> ARG-tRNAs + L-arginyl-3-sulfino-L-alaninyl-Peptides (rxn43081)